Pathway figure: Schematic diagram of potential causes of hyperkalemia in neonates exposed to ritodrine and magnesium sulfate (MgSO4)
Paper: Metabolomic characteristics of cord blood from neonates with hyperkalemia after antenatal exposure to ritodrine and magnesium sulfate. Masanori Inoue, et al. Sci Rep. 2025;15(NA). PMC11739404, F5
Possible Homo sapiens genes, matched automatically to the figure's text: MUC7, MCOLN1, SLC2A4, ATPAF1, DNAH8, ATP1A1, ATP1A2, ATP1A3, ATP1A4, ATP1B1, ATP1B2, ATP1B3, ATP1B4

Caption: A schematic diagram of potential causes of hyperkalemia in neonates exposed to ritodrine and magnesium sulfate (MgSO4). Ritodrine crosses the placenta, inducing insulin secretion from the fetal pancreas and glucose from the fetal liver. This activates the glycolytic pathway and citric acid cycle in fetal cells, enhancing ATP synthesis. MgSO4 also crosses the placenta, increasing intracellular magnesium and promoting glucose uptake, further enhancing glycolysis. This results in elevated citric acid and ATP levels, with increased ATP facilitating extracellular potassium uptake into cells. After delivery, the discontinuation of ritodrine and MgSO4 reduces the fetal blood levels of insulin, glucose, and magnesium, causing potassium efflux from the cells. As a result, this leads to rebound hyperkalemia in the newborn
